# BTC
Type: protein
Organism: Homo sapiens
Identifier: P35070
Protein name: Probetacellulin

Curated causal relations that act on it:
1. ADAM10 (Disintegrin and metalloproteinase domain-containing protein 10) up-regulates the activity of BTC by cleavage.
  Evidence (PMID 26284334; Homo sapiens): Like ADAM17, ADAM10 has also been implicated in the activation of specific EGFR ligands, especially EGF and betacellulin